Pathway figure: Unraveling the complexities of the interferon response during SARS-CoV infection
Paper: Unraveling the complexities of the interferon response during SARS-CoV infection. Anna de Lang, et al. Future Virol. ;4(1):71-78. PMC2680287, F1
Automatic matches of the figure's words to Homo sapiens gene names (unchecked): IFNA13, IFNB1, IFNG, IFNAR1, IFNGR1, IFNGR2, JAK1, TYK2, JAK2, STAT2, NFKBIA, NFKB2, NFKBIB, STAT1, NFKBIE, CARD9, PYCARD, IFI44, IFI16, MX1, MX2, OAS1, IFIT1, IFIT2, OAS2, OAS3, OASL, IFIH1, IFIT3, IRF2, IRF3, TLR2, TLR3, TLR1, IRF9, ISG20, IRF6, IRF5, NFKB1, IRF7, IL6, IL1B, TNF, CCL2, CCL5, CR1, CD48, CD69, CD83, CD84, CD86
Automatic matches of the figure's words to Mus musculus gene names (unchecked): Ifna13, Ifnb1, Ifna1, Ifna, Ifng, Ifna5, Ifna6, Ifnar1, Ifngr1, Ifngr2, Jak1, Tyk2, Jak2, Stat2, Nfkbia, Nfkb2, Nfkbib, Stat1, Nfkbie, Card9, Pycard, Ifi44, Mx1, Mx2, Ifit1, Ifit2, Oas2, Oas3, Ifih1, Ifit3, Irf2, Irf3, Tlr2, Tlr3, Tlr1, Irf9, Isg20, Irf6, Irf5, Nfkb1, Irf7, Il6, Il1b, Tnf, Ccl2, Ccl5, Cxcl9, Cd48, Cd69, Cd83, Cd84, Cd86

Caption: Micorarray experiments were performed on lung material from six SARS coronavirus (SARS-CoV)-infected macaques []. Individual heatmaps were created for each gene by comparing gene expression in the SARS-CoV-infected animal to expression of that gene in a pool of mock-infected animals. The top bar of each heatmap represents differential gene expression at day 1, the middle bar represents differential gene expression at day 4 and the lower bar represents differential gene expression at day 4 in lung areas where no virus was detected by TaqMan®. Genes were considered differentially expressed when showing a fold change greater than two and a p-value <0.0001.
